N(6)-methyl-AMP(2-) (Homo sapiens): relations recorded in HumanCyc
These relations were computed from reaction records, so a cited paper may support only one of the underlying steps.

N(6)-methyl-AMP(2-) is used to produce IMP(2-) [PMID 21755941, 32144205]; methylammonium [PMID 21755941, 32144205].